Reaction: PMF [side 1] + phenol [side 1] = PMF [side 2] + phenol [side 2]
Mass and charge balanced. Transport between compartments.
Compounds:
- PMF (MNXM01; mnx:PMF), H, charge 1, SMILES [H+]
- phenol (MNXM320; chebi:15882), C6H6O, charge 0, SMILES OC1=CC=CC=C1

The same reaction in each source database:
- BiGG: H+ [cytosol] + Phenol [cytosol] = H+ [periplasm] + Phenol [periplasm]
- VMH: h [periplasm] + Phenol [periplasm] => h [cytosol] + Phenol [cytosol]

Names: Phenol transport in via proton symport (periplasm)

Source identifiers: BiGG PHENOLt2pp, VMH PHENOLt2rpp
MetaNetX MNXR102626
